A biochemical reaction

Equation:
2-Phosphoglycolate + H2O <=> Glycolate + Orthophosphate

Compounds:
H2O (C00001, H2O)
Orthophosphate (C00009, H3PO4)
Glycolate (C00160, C2H4O3)
2-Phosphoglycolate (C00988, C2H5O6P)

Substrate-product pairs:
Glycolate / 2-Phosphoglycolate (RC00017)

Pathways:
Glyoxylate and dicarboxylate metabolism (map00630)
Metabolic pathways (map01100)
Biosynthesis of secondary metabolites (map01110)
Carbon metabolism (map01200)

Modules:
Photorespiration (M00532)

Name of this reaction: 2-phosphoglycolate phosphohydrolase
KEGG reaction R01334

Enzymes:
phosphoglycolate phosphatase (EC 3.1.3.18)

Orthologs:
phosphoglycolate phosphatase (gph, K01091): human PGP; E. coli gph
phosphoglycolate phosphatase (PGP, PGLP, K19269): human PGP; Arabidopsis PGLP1, AT5G36790, PGLP2
phosphoglycolate phosphatase (pgp, K22223)
phosphoglycolate phosphatase (K28203)

Cross-references:
RHEA: 14372
